Transcription factor: HOXB3 (homeobox B3)
Species: Homo sapiens
Database: CollecTRI
Content: signed transcription factor to target gene interactions collected from curated and text-mined resources

Activated targets (3):
- CDCA3 (cell division cycle associated 3): ExTRI, NTNU curated; PMID 23219899
- OTX2 (orthodenticle homeobox 2): ExTRI, SIGNOR; PMID 9556594
- NKX2-1 (NK2 homeobox 1): GEREDB; PMID 7913891

Targets with no sign in the literature, counted as activated by default (6):
- HOXB2 (homeobox B2): ExTRI; PMID 1582411
- TG (thyroglobulin): ExTRI; PMID 21320481
- HOXB1 (homeobox B1): ExTRI; PMID 21320481
- TTF1 (transcription termination factor 1): ExTRI; PMID 7913891
- FOXA2 (forkhead box A2): GEREDB; PMID 16003909
- DNMT3B (DNA methyltransferase 3 beta): ExTRI; PMID 19854132
